Organism: Homo sapiens
Source: DEPOD

Protein substrates and sites (4):
- LCK (LCK proto-oncogene, Src family tyrosine kinase): Tyr-394 IEDNEyTAREG (in vitro and in vivo); PMID 16461343
- CD247 (CD247 molecule): (in vitro and in vivo); PMID 16461343
- ZAP70 (zeta chain of T cell receptor associated protein kinase 70): Tyr-493 ADDSYyTARSA (in vitro and in vivo); PMID 16461343
- SKAP2 (src kinase associated phosphoprotein 2): Tyr-75 EDGEEyDDPFA (in vitro); PMID 21719704

Phosphatase: PTPN22 (protein tyrosine phosphatase non-receptor type 22)
